ALLC (Homo sapiens): relations recorded in Comparative Toxicogenomics Database
This database curates links between chemicals and genes. Its gene-to-gene pairs are inferred by rule, often only because both genes are linked to the same chemical, so the cited papers may not show a direct effect.

ALLC is affected by 2,3,7,8-tetrachlorodibenzodioxine [PMID 21296121]; Aflatoxin B2 alpha [PMID 30157460]; Arsenic [PMID 25304211]; CGP 52608 [PMID 28238834]; N(alpha)-methyl-L-tryptophan [PMID 31054353]; aflatoxin B1 [PMID 27153756, 30157460]; benzo[a]pyrene [PMID 27901495]; butanal [PMID 26079696]; cyclosporin A [PMID 25562108]; pesticide [PMID 29459480]; sodium arsenite [PMID 28589171]; urethane [PMID 28818685].
ALLC is in a complex with RORA.